ARFIP2 (ADP-ribosylation factor interacting protein 2)
Signalling relations curated in SPIKE. Organism: Homo sapiens.

Interacts with: ARFIP2 (Y2H) [PMID 8670882]; ARFIP2 (Y2H) [PMID 8670882]; ARF3 (IP) [PMID 16713569]; ARF5 (IP) [PMID 16189514]; ARF1 (IP) [PMID 16189514]; DTNBP1 (IP) [PMID 16189514]; ARF6 (IP) [PMID 16189514]; RAC2 (IP) [PMID 16189514]; RAC1 (IP) [PMID 8670882, 16189514]; ITGB3BP (IP) [PMID 16189514]